APTX mutation
KEGG variant 54840v1, Homo sapiens
Type: Loss of function
Gene: APTX  aprataxin

## Variations
* mutations; OmimVar: 606350

## Networks
* Base excision repair (nt06504)

## Diseases
* Ataxia with ocular apraxia (H00848)

## References
* Shimazaki H et al. Early-onset ataxia with ocular motor apraxia and hypoalbuminemia: the aprataxin gene mutations. Neurology 59:590-5 (2002) doi:10.1212/wnl.59.4.590
* Tumbale P et al. Mechanism of APTX nicked DNA sensing and pleiotropic inactivation in neurodegenerative disease. EMBO J 37:e98875 (2018) doi:10.15252/embj.201798875
